Regulated entity: PTGS2
Type: protein
Organism: Homo sapiens
Identifier: P35354
Protein name: Prostaglandin G/H synthase 2

Curated causal relations that act on it:
1. NfKb-p65/p50 (complex: NFKB1, RELA) increases the expression of PTGS2 (indirect).
  Evidence (PMID 17705188; Homo sapiens): Inflammatory stimuli can activate IkappaB kinase (IKK) signalsome and subsequently the nuclear factor kappa B (NF-kappaB), which influences gene expression of cyclooxygenase-2 (Cox-2) along with other transcription factors.
2. SRF (Serum response factor) up-regulates PTGS2.
  Evidence (PMID 22225874; Homo sapiens): Srf within myofibers modulates Il6 and Cox2/Il4 expressions and, therefore, exerts a paracrine control of satellite cell proliferation and fusion, respectively, which in turn support skeletal muscle hypertrophy.
3. arachidonic acid (small molecule) up-regulates PTGS2 (indirect).
  Evidence (PMID 15878913; Homo sapiens): AA increases PC-3 prostate tumor cell growth, total DNA content and endogenous PGE 2 levels via induction of c-fos , cPLA 2 and cox-2 mRNA transcription.
4. FYN (Tyrosine-protein kinase Fyn) up-regulates the activity of PTGS2 by phosphorylation at Tyr446 (DQSRQMKyQSFNEYR).
  Evidence (PMID 24970799; in vitro): We report that FYN phosphorylates human COX2 on Tyr 446, and while corresponding phospho-mimetic COX2 mutation promotes COX2 activity, the phosphorylation blocking mutation prevents FYN-mediated increase in COX2 activity. FYN and LYN kinases phosphorylate COX2 on two distinct residues in vitro.
5. LYN (Tyrosine-protein kinase Lyn) up-regulates the activity of PTGS2 by phosphorylation at Tyr120 (PPTYNADyGYKSWEA).
  Evidence (PMID 24970799; in vitro): We report that FYN phosphorylates human COX2 on Tyr 446, and while corresponding phospho-mimetic COX2 mutation promotes COX2 activity, the phosphorylation blocking mutation prevents FYN-mediated increase in COX2 activity. FYN and LYN kinases phosphorylate COX2 on two distinct residues in vitro.
6. AML1-ETO (fusion protein) increases the expression of PTGS2 by transcriptional regulation (indirect).
  Evidence (PMID 23645839; Mus musculus, bone marrow cell): AML1-ETO (AE) is an oncogene that plays an important role in inducing self-renewal of hematopoietic stem/progenitor cells (HSPCs), leading to the development of leukemia stem cells. Here, we show that AE also induces expression of the Cox-2 gene and activates β-catenin in mouse bone marrow cells.
7. IRX1 (Iroquois-class homeodomain protein IRX-1) increases the expression of PTGS2 by transcriptional regulation (indirect).
  Evidence (PMID 20440264; Homo sapiens, SGC-7901 cell): We identified a number of target genes by global microarray analysis after IRX1 transfection combined with real-time PCR and chromatin immunoprecipitation assay.  Upregulation of PTGS2, ANPEP, KDR, UGT8, INHBA, ERMAP, RALGPS1 and SPON1 was confirmed.
8. N (Nucleoprotein, Severe acute respiratory syndrome-related coronavirus) up-regulates the activity of PTGS2 by transcriptional regulation.
  Evidence (PMID 16546436; Homo sapiens, HEK-293T cell): SARS-CoV N protein activates COX-2 promoter and induces COX-2 protein expression
9. NFATC1 (Nuclear factor of activated T-cells, cytoplasmic 1) increases the expression of PTGS2 by transcriptional regulation.
  Evidence (PMID 21871017; Homo sapiens): NFAT induces the transcription of the COX2 (cyclo-oxygenase-2) gene incancer cells thereby enhancing invasive migration
10. NFATC2 (Nuclear factor of activated T-cells, cytoplasmic 2) increases the expression of PTGS2 by transcriptional regulation.
  Evidence (PMID 21871017; Homo sapiens): NFAT induces the transcription of the COX2 (cyclo-oxygenase-2) gene incancer cells thereby enhancing invasive migration
11. NFATC3 (Nuclear factor of activated T-cells, cytoplasmic 3) increases the expression of PTGS2 by transcriptional regulation.
  Evidence (PMID 21871017; Homo sapiens): NFAT induces the transcription of the COX2 (cyclo-oxygenase-2) gene incancer cells thereby enhancing invasive migration
12. NFATC4 (Nuclear factor of activated T-cells, cytoplasmic 4) increases the expression of PTGS2 by transcriptional regulation.
  Evidence (PMID 21871017; Homo sapiens): NFAT induces the transcription of the COX2 (cyclo-oxygenase-2) gene incancer cells thereby enhancing invasive migration
13. S (Spike glycoprotein, Severe acute respiratory syndrome-related coronavirus) up-regulates the activity of PTGS2 by transcriptional regulation.
  Evidence (PMID 17267381; Homo sapiens): Spike protein of SARS‐CoV activated COX‐2 expression in a protein concentration‐dependent manner
14. 5-benzoyl-2,3-dihydro-1H-pyrrolizine-1-carboxylic acid (chemical) down-regulates the activity of PTGS2 by chemical inhibition.
  Evidence (PMID 22091869; in vitro): Here we report the application of STD-NMR to characterize the binding of the anti-inflammatory drugs ibuprofen, diclofenac, and ketorolac to COX-1 and COX-2.
15. Pravadoline (chemical) down-regulates PTGS2 by chemical inhibition.
  Evidence (Other; Homo sapiens; Selleck)
16. acetylsalicylic acid (chemical) down-regulates PTGS2 by chemical inhibition.
  Evidence (PMID 11809688; Homo sapiens): Nsaids inhibit cyclooxygenase (cox) isozymes, which are responsible for the committed step in prostaglandin biosynthesis, and this has been considered the primary mechanism by which nsaids exert their antitumorigenic effects.
17. celecoxib (chemical) down-regulates PTGS2 by chemical inhibition.
  Evidence (Other; Homo sapiens; Selleck)
18. ibuprofen (chemical) down-regulates the activity of PTGS2 by chemical inhibition.
  Evidence (PMID 9057869; in vitro): Naproxen had similar activity against both COX-1 and COX-2 enzymes (IC50s of 3.2 and 2.5 μM, respectively), whereas ibuprofen was approximately 100-fold more potent for COX-2 (IC50 = 0.1 μM) than for COX-1 (IC50 = 11 μM), and indomethacin was about 50-fold more potent for COX-1 (IC50 = 0.012 μM) than for COX-2 (IC50 = 0.56 μM).
  Evidence (PMID 22091869; in vitro): Here we report the application of STD-NMR to characterize the binding of the anti-inflammatory drugs ibuprofen, diclofenac, and ketorolac to COX-1 and COX-2.
19. indometacin (chemical) down-regulates the activity of PTGS2 by chemical inhibition.
  Evidence (PMID 15770365; Rattus norvegicus, aorta): Indomethacin, a nonselective cyclooxygenase inhibitor, may prevent AAA formation by inhibiting cyclooxygenase-2 (COX-2) activity.
  Evidence (PMID 9057869; in vitro): Naproxen had similar activity against both COX-1 and COX-2 enzymes (IC50s of 3.2 and 2.5 μM, respectively), whereas ibuprofen was approximately 100-fold more potent for COX-2 (IC50 = 0.1 μM) than for COX-1 (IC50 = 11 μM), and indomethacin was about 50-fold more potent for COX-1 (IC50 = 0.012 μM) than for COX-2 (IC50 = 0.56 μM).
20. ketoprofen (chemical) down-regulates the activity of PTGS2 by chemical inhibition.
  Evidence (PMID 18667313; Homo sapiens, PC-3 cell): Profens, that is, Ketoprofen 1, Suprofen 2 (Fig. 1), were chosen because of their interesting inhibitory activity against cyclooxygenase and of their different selectivity versus the two isoforms COX-1/COX-2.
21. meloxicam (chemical) down-regulates the activity of PTGS2 by chemical inhibition.
  Evidence (PMID 9083488; in vitro): Meloxicam (5),an NSAID in the enol−carboxamide class, was developed on the basis of its antiinflammatory activity and relative safety in animal models. This favorable therapeutic index has been confirmed in clinical trials. In subsequent studies we and others discovered that it possessed a selectivity profile for COX-2 superior to several other marketed NSAIDs.1 A comparison of 5 with piroxicam (6) revealed different inhibitory profiles for the two enzymes
22. naproxen (chemical) down-regulates the activity of PTGS2 by chemical inhibition.
  Evidence (PMID 9057869; in vitro): Naproxen had similar activity against both COX-1 and COX-2 enzymes (IC50s of 3.2 and 2.5 μM, respectively), whereas ibuprofen was approximately 100-fold more potent for COX-2 (IC50 = 0.1 μM) than for COX-1 (IC50 = 11 μM), and indomethacin was about 50-fold more potent for COX-1 (IC50 = 0.012 μM) than for COX-2 (IC50 = 0.56 μM).
23. oxaprozin (chemical) down-regulates the activity of PTGS2 by chemical inhibition.
  Evidence (PMID 9650852; Homo sapiens, blood platelet, synovial cell): We used human platelets cyclooxygenase-1 and interleukin-1beta-stimulated human synovial cell cyclooxygenase-2 for measuring cyclooxygenase selectivity. The presence of the enzymes was confirmed by immunoblotting and immunoprecipitation analysis, and by the reverse transcriptase-polymerase chain reaction. Mean IC50 values (microM) for human platelet cyclooxygenase-1 and interleukin-1beta-stimulated human synovial cell cyclooxygenase-2 and cyclooxygenase-1/-2 IC50 ratio of various NSAIDs were as follows: aspirin, 3.2, 26, 0.12; diclofenac, 0.037, 0.00097, 38; etodolac, 122, 0.68, 179; ibuprofen, 3.0, 3.5, 0.86; indomethacin, 0.013, 0.044, 0.30; loxoprofen (active metabolite), 0.38, 0.12, 3.2; NS-398, 12, 0.0095, 1263; oxaprozin, 2.2, 36, 0.061; zaltoprofen, 1.3, 0.34, 3.8; respectively.
24. paracetamol (chemical) down-regulates the activity of PTGS2 by chemical inhibition.
  Evidence (PMID 17884974; Homo sapiens, monocyte): Acetaminophen (paracetamol) is a selective cyclooxygenase-2 inhibitor in man
25. piroxicam (chemical) down-regulates the activity of PTGS2 by chemical inhibition.
  Evidence (PMID 9083488; in vitro): Meloxicam (5),an NSAID in the enol−carboxamide class, was developed on the basis of its antiinflammatory activity and relative safety in animal models. This favorable therapeutic index has been confirmed in clinical trials. In subsequent studies we and others discovered that it possessed a selectivity profile for COX-2 superior to several other marketed NSAIDs.1 A comparison of 5 with piroxicam (6) revealed different inhibitory profiles for the two enzymes
26. suprofen (chemical) down-regulates the activity of PTGS2 by chemical inhibition.
  Evidence (PMID 18667313; Homo sapiens, PC-3 cell): Profens, that is, Ketoprofen 1, Suprofen 2 (Fig. 1), were chosen because of their interesting inhibitory activity against cyclooxygenase and of their different selectivity versus the two isoforms COX-1/COX-2.